PPID (peptidylprolyl isomerase D)
Signalling relations curated in SPIKE. Organism: Homo sapiens.

- Interacts with: HAP1 (IP) [PMID 16169070, 16713569]; HSP90AB1 [PMID 16650407]; ALK (Y2H) [PMID 17145710]; KAT7 (IP) [PMID 16169070]